Organism: Mus musculus
Source: PhosphoSitePlus regulatory sites

Modified sites with a known effect (1):
- S308 phosphorylation: ARKKWKQsVRLISLC | function: protein degradation; molecular association, regulation; enzymatic activity, inhibited | process: apoptosis, altered; apoptosis, induced | protein binding: CHIP (disrupted); NMDAR2B (disrupted); MIB1 (disrupted); Calmodulin (disrupted) | PMID 15729359; 17056602; 17324930; 18806755; 20141836; 28614711

Protein: Dapk1 (death associated protein kinase 1)
Protein type: Apoptosis; Autophagy; EC 2.7.11.1; KINASE; Kinase, protein; Protein kinase, CAMK; Protein kinase, Ser/Thr (non-receptor)
UniProt: Q80YE7
